A compound

Properties:
* Formula: C21H11ClF6N2O3
* Exact mass: 488.0362
* Mol weight: 488.76

Classification:
* Pesticides > Pesticides > Insect growth regulators > Chitin synthesis inhibitors

This compound is Flufenoxuron.
KEGG compound C18430

Cross-references:
* CAS: 101463-69-8
* PubChem: 124489104
* ChEBI: 39382
